# Asparagine synthetase [glutamine-hydrolyzing] 2 (ASN2, YGR124W, UniProt P49090); also called Glutamine-dependent asparagine synthetase 2

Organism: Saccharomyces cerevisiae S288C
EC: 6.3.5.4
General function: Involved in asparagine synthase (glutamine-hydrolyzing) activity
Specific function: ATP + L-aspartate + L-glutamine + H(2)O = AMP + diphosphate + L-asparagine + L-glutamate

## Pathways
Asparagine metabolism (PW002274); Nitrogen metabolism (PW002504); Alanine, aspartate and glutamate metabolism (ec00250); Nitrogen metabolism (ec00910)

## Reactions
L-Aspartic acid + Adenosine triphosphate + Ammonium => L-Asparagine + Adenosine monophosphate + Pyrophosphate + hydron
L-Aspartic acid + Adenosine triphosphate + water + L-Glutamine => Adenosine monophosphate + Pyrophosphate + L-Asparagine + L-Glutamic acid + hydron

## Metabolites
L-Glutamine; Adenosine monophosphate; Adenosine triphosphate; Pyrophosphate; L-Asparagine; L-Glutamic acid; Ammonium; hydron; water; L-Aspartic acid

## Gene Ontology
Function: asparagine synthase (glutamine-hydrolyzing) activity; catalytic activity; ligase activity; ligase activity, forming carbon-nitrogen bonds; carbon-nitrogen ligase activity, with glutamine as amido-N-donor
Process: cellular amino acid and derivative metabolic process; cellular amino acid metabolic process; aspartate family amino acid metabolic process; asparagine metabolic process; asparagine biosynthetic process; metabolic process; cellular metabolic process

## References
PMID 9046098, PMID 9169869, PMID 14562106, PMID 17287358, PMID 17563356, PMID 18407956